Sulfonamides
Mus musculus, Comparative Toxicogenomics Database, MeSH D013449

Sulfonamides results in increased activity of protein:
- Nr3c1 (PMID 19927138)

Interactions in context:
- Sulfonamides analog binds to and results in decreased activity of NR3C1 protein (PMID 16078847)
